Caption: Analysis of the putative metabolic pathway of N6 -(2-hydroxyethyl) adenosine (HEA); Abbreviations: PTDSS, phosphatidylserine synthase; PSD, phosphatidylserine decarboxylase; EPT, ethanolamine-phosphotransferase; PLC, phospholipase C; ETNK: ethanolamine kinase; ADHOS, adenylohydroxyethyl synthetase; NT5E, 5′-nucleotidase.
Paper: New Insights Into the Biosynthesis of Typical Bioactive Components in the Traditional Chinese Medicinal Fungus Cordyceps militaris . Xiuyun Wu, et al. Front Bioeng Biotechnol. 2021;9:801721. PMC8719641, F5
Pathway figure: New Insights Into the Biosynthesis of Typical Bioactive Components in the Traditional Chinese Medicinal Fungus Cordyceps militaris
